TREM1
Organism: Homo sapiens

Complexes listed under this subunit:
1. TREM1 x4 [PDB; PDB:1q8m, PDB:1smo]